Text mining of the figure suggests these Homo sapiens genes: GSK3B, TSC1, TSC2, RHEB

Caption: HIF regulation and mTOR pathway connections. Hypoxia blocks HIF expression in a TSC1/2 and REDD dependent pathway []. HIF1α appears to be both TORC1 and TORC2 dependent, whereas HIF2α is only TORC2 dependent []. Signaling via TORC2 appears to upregulate HIF2α in an AKT dependent manner [].
Paper: State-of-the-science: An update on renal cell carcinoma. Eric Jonasch, et al. Mol Cancer Res. ;10(7):859-880. PMC3399969, F5
Pathway figure: State-of-the-science: An update on renal cell carcinoma
